Evasion of immune responses by individual EBV products
Innate immune modulation in EBV infection. Shunbin Ning. Herpesviridae. 2011;2:1-1. PMC3063194, F2

Evasion of immune responses by individual EBV products. Individual EBV products, including proteins, miRNAs, and EBERs, are shown to evade immune responses in both latent (upper) and lytic (lower) infections. For innate immune evasion, three main strategies are employed: (1) manipulating type I and II IFN Jak-STAT pathway; (2) regulating expression and activity of IRFs, and (3) repressing apoptosis signaling. EBV products are indicated in red fonts. PRD: positive regulatory domain; VRE: virus responsive element; ISRE: IFN-stimulated response element

Automatic matches of the figure's words to Homo sapiens gene names (unchecked): FAS, TLR7, CXCL11, FADD, IRF9, IRF4, IRF7, IRF5, CASP3, IL10, IRF3, CD4, USP7
